Iron
Trachemys scripta elegans, Comparative Toxicogenomics Database, MeSH D007501

Iron binds to protein:
- TF (PMID 16631400)
